Casp8 (caspase 8)
Mus musculus, PhosphoSitePlus regulatory sites

Protein type: Apoptosis; EC 3.4.22.61; Protease
UniProt: O89110

Modified sites with a known effect (1):
- T265 phosphorylation: KMKDRKGtDCDKEAL | domain Peptidase_C14 | function: enzymatic activity, inhibited; protein conformation; phosphorylation | note: induces RIP3/MLKL phosphorylation | PMID 32979304
